RHEA:12508: loganate O-methyltransferase

Enzyme classification: EC 2.1.1.50, loganate O-methyltransferase
Equation: loganate + S-adenosyl-L-methionine = loganin + S-adenosyl-L-homocysteine
Left side:
- loganate: CHEBI:18052; formula C16H23O10, charge -1; SMILES C[C@@H]1[C@H]2[C@H](O[C@@H]3O[C@H](CO)[C@@H](O)[C@H](O)[C@H]3O)OC=C(C(=O)[O-])[C@H]2C[C@@H]1O
- S-adenosyl-L-methionine [S-adenosyl-L-methionine zwitterion]: CHEBI:59789; formula C15H23N6O5S, charge 1; SMILES C[S+](CC[C@H]([NH3+])C(=O)[O-])C[C@H]1O[C@@H](n2cnc3c(N)ncnc32)[C@H](O)[C@@H]1O
Right side:
- loganin: CHEBI:15771; formula C17H26O10, charge 0; SMILES COC(=O)C1=CO[C@@H](O[C@@H]2O[C@H](CO)[C@@H](O)[C@H](O)[C@H]2O)[C@@H]2[C@@H](C)[C@@H](O)C[C@H]12
- S-adenosyl-L-homocysteine [S-adenosyl-L-homocysteine zwitterion]: CHEBI:57856; formula C14H20N6O5S, charge 0; SMILES Nc1ncnc2c1ncn2[C@@H]1O[C@H](CSCC[C@H]([NH3+])C(=O)[O-])[C@@H](O)[C@H]1O
Reaction SMILES (left to right): [H][C@]12[C@H](O[C@@H]3O[C@H](CO)[C@@H](O)[C@H](O)[C@H]3O)OC=C(C(=O)[O-])[C@@]1([H])C[C@H](O)[C@@H]2C.C[S+](CC[C@H]([NH3+])C(=O)[O-])C[C@H]1O[C@@H](N2C=NC3=C2N=CN=C3N)[C@H](O)[C@@H]1O>>[H][C@]12[C@H](O[C@@H]3O[C@H](CO)[C@@H](O)[C@H](O)[C@H]3O)OC=C(C(=O)OC)[C@@]1([H])C[C@H](O)[C@@H]2C.NC1=NC=NC2=C1N=CN2[C@@H]1O[C@H](CSCC[C@H]([NH3+])C(=O)[O-])[C@@H](O)[C@H]1O
Status: approved, chemically balanced.
Gene Ontology function: GO:0030749 loganate O-methyltransferase activity
Cross-references: MetaCyc LOGANATE-O-METHYLTRANSFERASE-RXN; KEGG R03554

Enzymes curated in Swiss-Prot (1 proteins, 1 organisms):
- Catharanthus roseus (Madagascar periwinkle) (Vinca rosea): LAMT, Loganic acid O-methyltransferase (B2KPR3; physiological direction left-to-right; experimental; PMID:18326827, PMID:24104568, PMID:29399933)

Literature: PMID:4698228
